Relations between molecules in a Homo sapiens pathway from KEGG.
The pairs below are inferred automatically from reactions and complexes. Any citations are for those, not for the pair itself.

- AKR1B1 catalyses a step that precedes the step catalysed by ALDOC, HK1, HK2, HK3, HKDC1; SORD [PMID 1420136, 2112546, 2691249, 6870831, 8281941, 9823300 and 10 more].
- ALDOC catalyses a step that precedes the step catalysed by AKR1B1, KHK; FBP1 [PMID 4982047, 8387495].
- FBP1 catalyses a step that precedes the step catalysed by ALDOC, HK1, HK2, HK3, HKDC1, PFKP; MPI [PMID 3080572, 8307007, 8387495, 9382095, 9525984, 9585601 and 4 more].
- GMDS catalyses a step that precedes the step catalysed by GMPPB.
- GMPPB catalyses a step that precedes the step catalysed by GMDS [PMID 5946626, 9525924, 9603974, 11082198, 23922970].
- Each of HK1, HK2, HK3, HKDC1 catalyses a step that precedes the step catalysed by AKR1B1, FBP1, MPI, PFKP.
- KHK catalyses a step that precedes the step catalysed by ALDOC [PMID 2996495, 4982047, 6284103, 6298387]; HK1, HK2, HK3, HKDC1, SORD.
- MPI catalyses a step that precedes the step catalysed by FBP1, HK1, HK2, HK3, HKDC1; PFKP [PMID 4241008].
- Each of MTMR1, MTMR2, MTMR6, MTMR7, PHPT1 catalyses a step that precedes the step catalysed by HK1, HK2, HK3, HKDC1, KHK, SORD.
- PFKFB4 catalyses a step that precedes the step catalysed by FBP1, HK1, HK2, HK3, HKDC1; MPI [PMID 8830046]; PFKP [PMID 4241008, 8830046].
- PFKP catalyses a step that precedes the step catalysed by ALDOC [PMID 340460, 2115809, 2923620, 2960695, 2996495, 3338458 and 20 more].
- SORD catalyses a step that precedes the step catalysed by AKR1B1; HK1, HK2, HK3, HKDC1, KHK [PMID 14965227].
- D-Fructose is consumed under control of HK1, HK2, HK3, HKDC1, KHK, SORD.
- D-Mannose 6-phosphate is consumed under control of HK1, HK2, HK3, HKDC1, MPI.
- Each of D-Fructose 1-phosphate, dihydroxyacetone phosphate, D-glyceraldehyde, D-glyceraldehyde 3-phosphate is consumed under control of ALDOC.
- D-Mannose 1-phosphate is consumed under control of GMPPB.
- Mannose is consumed under control of HK1, HK2, HK3, HKDC1.
- beta-D-fructofuranose 2-phosphate is consumed under control of MTMR1, MTMR2, MTMR6, MTMR7, PHPT1.
- GDP-alpha-D-mannose is consumed under control of GMDS, GMPPB.
- beta-D-fructofuranose 6-phosphate is consumed under control of FBP1, MPI, PFKP.
- GDP-4-dehydro-6-deoxy-alpha-D-mannose is consumed under control of GMDS.
- Each of D-glucitol 6-phosphate, L-sorbose 1-phosphate is consumed under control of AKR1B10.
- D-glucitol is consumed under control of AKR1B1; SORD [PMID 2691249, 6870831, 12962626, 14401391, 14965227, 32367058].
- alpha-D-glucose is consumed under control of AKR1B1 [PMID 1420136, 2112546, 8281941, 14401390, 15272156, 18220710].
- beta-D-fructofuranose 1,6-bisphosphate is consumed under control of ALDOC, FBP1.
- beta-D-fructofuranose 2,6-bisphosphate is consumed under control of PFKFB4.
- D-Fructose is used to produce D-Fructose 1-phosphate, D-glucitol, beta-D-fructofuranose 6-phosphate.
- D-Mannose 6-phosphate is used to produce ATP, Mannose, beta-D-fructofuranose 6-phosphate.
- D-Fructose 1-phosphate is used to produce D-glyceraldehyde, dihydroxyacetone phosphate.
- Each of D-Mannose 1-phosphate, GDP-4-dehydro-6-deoxy-alpha-D-mannose is used to produce GDP-alpha-D-mannose.
- Mannose is used to produce D-Mannose 6-phosphate.
- beta-D-fructofuranose 2-phosphate is used to produce D-Fructose.
- GDP-alpha-D-mannose is used to produce D-Mannose 1-phosphate, GDP-4-dehydro-6-deoxy-alpha-D-mannose.
- beta-D-fructofuranose 6-phosphate is used to produce D-Mannose 6-phosphate, beta-D-fructofuranose 1,6-bisphosphate.
- dihydroxyacetone phosphate is used to produce D-Fructose 1-phosphate, beta-D-fructofuranose 1,6-bisphosphate.
- D-glucitol 6-phosphate is used to produce L-sorbose 1-phosphate.
- D-glyceraldehyde is used to produce D-Fructose 1-phosphate.
- D-glucitol is used to produce D-Fructose, alpha-D-glucose.
- alpha-D-glucose is used to produce D-glucitol [PMID 1420136, 2112546, 8281941, 14401390, 15272156, 18220710].
- beta-D-fructofuranose 1,6-bisphosphate is used to produce D-glyceraldehyde 3-phosphate, beta-D-fructofuranose 6-phosphate, dihydroxyacetone phosphate.
- beta-D-fructofuranose 2,6-bisphosphate is used to produce beta-D-fructofuranose 6-phosphate.
- D-glyceraldehyde 3-phosphate is used to produce beta-D-fructofuranose 1,6-bisphosphate.
- L-sorbose 1-phosphate is used to produce D-glucitol 6-phosphate.
- AKR1B1 controls production of D-glucitol [PMID 1420136, 2112546, 8281941, 9823300, 12071861, 14401390 and 4 more]; alpha-D-glucose.
- AKR1B10 controls production of D-glucitol 6-phosphate, L-sorbose 1-phosphate.
- ALDOC controls production of D-Fructose 1-phosphate, D-glyceraldehyde 3-phosphate, beta-D-fructofuranose 1,6-bisphosphate, dihydroxyacetone phosphate; D-glyceraldehyde [PMID 4982047].
- FBP1 controls production of beta-D-fructofuranose 1,6-bisphosphate, beta-D-fructofuranose 6-phosphate.
- GMDS controls production of GDP-alpha-D-mannose; GDP-4-dehydro-6-deoxy-alpha-D-mannose [PMID 9525924, 9603974, 23922970].
- GMPPB controls production of D-Mannose 1-phosphate, GDP-alpha-D-mannose.
- Each of HK1, HK2, HK3, HKDC1 controls production of D-Mannose 6-phosphate, Mannose, beta-D-fructofuranose 6-phosphate.
- KHK controls production of D-Fructose 1-phosphate.
- MPI controls production of D-Mannose 6-phosphate, beta-D-fructofuranose 6-phosphate.
- Each of MTMR1, MTMR2, MTMR6, MTMR7, PHPT1 controls production of D-Fructose.
- PFKFB4 controls production of beta-D-fructofuranose 6-phosphate.
- PFKP controls production of beta-D-fructofuranose 1,6-bisphosphate.
- SORD controls production of D-Fructose; D-glucitol [PMID 32367058].
- D-Mannose 6-phosphate reacts with ADP.
- GDP-alpha-D-mannose reacts with diphosphoric acid.
- dihydroxyacetone phosphate reacts with D-glyceraldehyde, D-glyceraldehyde 3-phosphate.

Genes (20): AKR1B1, AKR1B10, ALDOC, FBP1, GMDS, GMPPB, HK1, HK2, HK3, HKDC1, KHK, MPI, MTMR1, MTMR2, MTMR6, MTMR7, PFKFB4, PFKP, PHPT1, SORD
Small molecules (21): ADP; ATP; D-Fructose; D-Fructose 1-phosphate; D-Mannose 1-phosphate; D-Mannose 6-phosphate; D-glucitol; D-glucitol 6-phosphate; D-glyceraldehyde; D-glyceraldehyde 3-phosphate; GDP-4-dehydro-6-deoxy-alpha-D-mannose; GDP-alpha-D-mannose; L-sorbose 1-phosphate; Mannose; alpha-D-glucose; beta-D-fructofuranose 1,6-bisphosphate; beta-D-fructofuranose 2,6-bisphosphate; beta-D-fructofuranose 2-phosphate; beta-D-fructofuranose 6-phosphate; dihydroxyacetone phosphate; diphosphoric acid

Pathway: Fructose and mannose metabolism
Linked maps: Amino sugar and nucleotide sugar metabolism; Galactose metabolism; N-Glycan biosynthesis